Quercitrin (cpd01207) in ModelSEED biochemistry

formula C21H19O11, charge -1, mass 448.0; SMILES C[C@@H]1O[C@@H](Oc2c(-c3ccc(O)c(O)c3)oc3cc([O-])cc(O)c3c2=O)[C@H](O)[C@H](O)[C@H]1O; InChIKey OXGUCUVFOIWWQJ-HQBVPOQASA-M

Synonyms: 3-[(6-deoxy-alpha-L-mannopyranosyl)oxy]-2-(3,4-dihydroxyphenyl)-5-hydroxy-4-oxo-4H-chromen-7-olate; 3-[(alpha-L-rhamnopyranosyl)oxy]-2-(3,4-dihydroxyphenyl)-5-hydroxy-4-oxo-4H-chromen-7-olate; Quercetin 3-L-rhamnoside; Quercetin 3-O-alpha-L-rhamnopyranoside; quercitrin-7-olate anion; quercitrin-7-olate(1-)

KEGG C01750; MetaCyc QUERCITRIN; ChEBI 58192

Formed in:
- Quercetin + L-Rhamnose => H2O + H+ + Quercitrin (rxn01760, EC 3.2.1.66)
- Quercetin + beta-L-Rhamnose => H2O + H+ + Quercitrin (rxn15335, EC 3.2.1.66)
- Quercetin + alpha-L-Rhamnose => H2O + H+ + Quercitrin (rxn15336, EC 3.2.1.66)
- Quercetin + UDP-L-rhamnose => UDP + 2 H+ + Quercitrin (rxn16644, EC 2.4.1.-)
Consumed in:
- UDP-glucose + Quercitrin <=> UDP + Quercetin 3-O-rhamnoside 7-O-glucoside (rxn16645, EC 2.4.1.-)
- Quercitrin + UDP-L-rhamnose <=> UDP + quercetin 3,7-bis-O-alpha-L-rhamnoside (rxn55001)